# Il19
Organism: Mus musculus
Protein name: Interleukin-19

Receptors in cell-cell communication lists:
- Il20ra (Interleukin-20 receptor subunit alpha): listed by Baccin 2020, Cain 2020, CellTalkDB, ConnectomeDB2025, NicheNet v1, OmniPath ligrecextra, Skelly 2018; inferred from the human pair; stimulation; Interleukin; secreted ligand; curators' verdict: not expressed; PMID 12974481, 11564763, 12351624, 23331499, 17208301, 18988627
- Il20rb: listed by Baccin 2020, Cain 2020, CellTalkDB, ConnectomeDB2025, NicheNet v1, Skelly 2018, Yuzwa 2016; inferred from the human pair; Interleukin; secreted ligand; curators' verdict: not expressed; PMID 12974481, 11564763, 12351624
- Il20ra+Il20rb: listed by CellChatDB v2, LIANA mouse consensus; IL10 signalling; secreted signaling; KEGG: mmu04060
- E9Q9A6: listed by OmniPath ligrecextra; stimulation; PMID 22802649, 14580208, 17208301, 23331499, 12974481, 11564763